Organism: Mycobacteriaceae
Source: RegPrecise 3
Regulator type: Transcription factor
Genomes: Mycobacterium smegmatis str. MC2 155 (7 genes); Mycobacterium flavescens PYR-GCK (9 genes); Mycobacterium vanbaalenii PYR-1 (9 genes)
Most common sites: ACTTTGTCCTGACATTCT, AGAATGTCAGGACAAAGT, CGTCTGTCAAGACTTTGT, ACTTTGTTCTGACATTCT, CTAATGTCATAACAAAGT, AGAATGTCAGAACAAAGT

Regulated gene orthologs, most conserved first:
- iolR (Inositol utilization transcriptional regulator, GntR family): 3 of 3 genomes (MSMEG_4659, Mflv_2603, Mvan_4015)
- iolTA (Inositol ABC transport system sugar-binding protein): 3 of 3 genomes (MSMEG_4658, Mflv_2605, Mvan_4011)
- iolTB (Inositol ABC transport system permease protein): 3 of 3 genomes (MSMEG_4657, Mflv_2606, Mvan_4010)
- iolTC (Inositol ABC transport system ATP-binding protein): 3 of 3 genomes (MSMEG_4656, Mflv_2607, Mvan_4009)
- iolC (5-keto-2-deoxygluconokinase (EC 2.7.1.92)): 3 of 3 genomes (MSMEG_4661, Mflv_2602, Mvan_4016)
- iolJ (5-keto-2-deoxy-D-gluconate-6 phosphate aldolase (EC 4.1.2.29)): 3 of 3 genomes (MSMEG_4662, Mflv_2601, Mvan_4017)
- iolB (5-deoxy-glucuronate isomerase (EC 5.3.1.-)): 3 of 3 genomes (MSMEG_4663, Mflv_2600, Mvan_4018)
- iolD (Epi-inositol hydrolase (EC 3.7.1.-)): 2 of 3 genomes (Mflv_2599, Mvan_4019)
- iolG (Myo-inositol 2-dehydrogenase (EC 1.1.1.18)): 2 of 3 genomes (Mflv_2598, Mvan_4020)

Regulog: IolR - Mycobacteriaceae
Biological process: Inositol utilization
Regulator family: GntR/Others
